# IRAK4 (interleukin 1 receptor associated kinase 4)

Organism: Homo sapiens
Source: PhosphoSitePlus regulatory sites

Modified sites with a known effect (4):
- S8 phosphorylation: MNKPITPsTYVRCLN | function: molecular association, regulation; protein conformation | protein binding: MYD88 (induced) | note: interferes with the Myddosome formation | PMID 27876844
- T342 phosphorylation: ASEKFAQtVMTSRIV | domain PK_Tyr_Ser-Thr | function: enzymatic activity, induced | PMID 17141195; 17312103
- T345 phosphorylation: KFAQTVMtSRIVGTT | domain PK_Tyr_Ser-Thr | function: molecular association, regulation; protein conformation; enzymatic activity, induced | process: signaling pathway regulation | protein binding: IRAK4 (disrupted) | note: IRAK4 dimerization is inhibited by phosphorylation of this site; DYRK1A/MyD88/IRAK/NF-kB signaling | PMID 17141195; 17161373; 17312103; 25201411; 36654851
- S346 phosphorylation: FAQTVMTsRIVGTTA | domain PK_Tyr_Ser-Thr | function: protein conformation; enzymatic activity, induced | process: signaling pathway regulation | note: DYRK1A/MyD88/IRAK/NF-kB signaling | PMID 17141195; 17161373; 17312103; 36654851

Protein type: EC 2.7.11.1; KINASE; Kinase, protein; Protein kinase, Ser/Thr (non-receptor); Protein kinase, TKL
UniProt: Q9NWZ3
